Organism: Bos taurus
Type: enzyme
EC: 2.3.1.155, 2.3.1.176, 2.3.1.16
General function: Lipid transport and metabolism
Specific function: Mediates in vitro the transfer of all common phospholipids, cholesterol and gangliosides between membranes. May play a role in regulating steroidogenesis.

Associated metabolites:
Propionyl-CoA

Protein: Non-specific lipid-transfer protein (gene SCP2, UniProt P07857, BMDBP00530)